A KEGG ortholog group

Pathways:
* Meiosis - yeast (map04113)

This ortholog is monopolin complex subunit LRS4.
KEGG ortholog K12775
Symbol: LRS4

Genes in model organisms:
* Saccharomyces cerevisiae (budding yeast): LRS4

References:
* Barr FA et al. Polo-like kinases and the orchestration of cell division. Nat Rev Mol Cell Biol 5:429-40 (2004) PMID:15173822
* Rabitsch KP et al. Kinetochore recruitment of two nucleolar proteins is required for homolog segregation in meiosis I. Dev Cell 4:535-48 (2003) PMID:12689592
